Ligand: prosaptide
Type: peptide

Targets:
- GPR37 [GPR37] (agonist; pEC50 8.2; human; PMID 23690594)
- GPR37L1 [GPR37L1] (agonist; pEC50 8.3; human; PMID 23690594)